Organism: Microcystis aeruginosa (strain NIES-843 / IAM M-2473)

Member: NADPH-dependent 7-cyano-7-deazaguanine reductase, gene queF (MAE_38310), UniProt B0JPS9, EC 1.7.1.13
  7-aminomethyl-7-carbaguanine + 2 NADP(+) = 7-cyano-7-carbaguanine + 2 NADPH + 3 H(+) [RHEA:13409]
  Location: Cytoplasm
  Evidence for the pathway: by sequence model

Pathway: tRNA-queuosine biosynthesis (trna modification) in Microcystis aeruginosa (strain NIES-843 / IAM M-2473).
